# ATAXIA, EARLY-ONSET, WITH OCULOMOTOR APRAXIA AND HYPOALBUMINEMIA
Organism: Homo sapiens
Source: DisGeNet, disease

Members (2):
- APTX, MRE11